Organism: Bos taurus
Type: enzyme
EC: 2.7.4.3
General function: Nucleotide transport and metabolism
Specific function: Broad-specificity nucleoside monophosphate (NMP) kinase that catalyzes the reversible transfer of the terminal phosphate group between nucleoside triphosphates and monophosphates. May have a role in nuclear energy homeostasis. Has also ATPase activity. May be involved in regulation of Cajal body (CB) formation.

## Associated metabolites
ADP

Protein: Adenylate kinase isoenzyme 6 (gene AK6, UniProt A5PJA1, BMDBP01227)